N6amt1 (MGI:MGI:1915018)
GO-CAM causal activity model. Organism: Mus musculus.

Annotated activities:
- Hemk2 acts causally upstream of or within positive regulation of cell growth [PMID 18539146]
- Hemk2 has protein methyltransferase activity [PMID 18539146]
Other statements:
- Hemk2 (part of protein-containing complex) [PMID 18539146]